Pathway figure: Pathogenic viruses target RLR regulation for immune evasion
Paper: RIG-I-like receptor regulation in virus infection and immunity. Ying Kai Chan, et al. Curr Opin Virol. ;12:7-14. PMC5076476, F2
Candidate Homo sapiens genes, from OCR of the figure and alias matching: PTMS, TRIM25, MAVS, CTD, ATG5, TBK1

Caption: Pathogenic viruses target RLR regulation for immune evasion. There are five general strategies used by viruses to target RLR–MAVS signaling: (1) modulation of PTMs of RLRs, (2) cleavage of RLR pathway components, (3) sequestration of RLRs, (4) modulation of RLR localization, and (5) degradation of MAVS and other RLR downstream signaling molecules. The details of the viral antagonistic mechanisms are described in the text.
